Pathway figure: Transcriptional Changes Associated with Lack of Lipid Synthesis in Parasitoids
Paper: Transcriptional Changes Associated with Lack of Lipid Synthesis in Parasitoids. Bertanne Visser, et al. Genome Biol Evol. 2012;4(8):864-874. PMC3509892, F1
Candidate Homo sapiens genes, from OCR of the figure and alias matching: G6PD, PC, CS, DLAT, FAS, SCD

Caption: Key nutrient metabolic pathways involved in lipid synthesis. Acetyl-CoA metabolism and TCA cycle take place in the mitochondrion (dashed lines); the other pathways take place in the cytosol (solid lines). The conversion of glucose to triglycerides involves three different pathways. Ingestion of glucose first activates the glycolytic pathway that produces pyruvate from glucose. Second, through several enzymatic steps, pyruvate is then converted into acetyl-CoA. To synthesize fatty acids de novo acetyl-CoA is then carboxylated to malonyl CoA by acetyl-CoA carboxylase (ACC), a substrate used by the multidomain enzyme fatty acid synthase (FAS) to form fatty acids through a multistep process. Third, these fatty acids are the raw materials used in the formation of more complex glycerolipids, such as membrane and storage lipids. Sampled genes from pathways other than carbohydrate, fatty acid, and glycerolipid metabolism include AMP activating protein kinase (ampk), cGMP-dependent protein kinase (pkg), and lipid storage droplet-2 (lsd2). Underneath each gene abbreviation, two blocks indicate fold changes between sugar-fed and starved females for the short-term (hours, left block) and long-term treatment (days, right block). Green indicates a gene is down-regulated; red signifies up-regulation. A list explaining abbreviations can be found in .
